Reaction: 3 Malonyl-CoA + Benzoyl-CoA <-> 4 Coenzyme A + 3 CO2 + 2,4,6-Trihydroxybenzophenone (SABIO-RK)
KEGG Reaction: R02447
MetaNetX Reaction: MNXR107512
Rhea Reaction: 35143
MetaCyc Reaction: RXN-7481

Sorbus aucuparia: biphenyl synthase (EC 2.3.1.177).
  - Malonyl-CoA + Benzoyl-CoA => CO2 + 2,4,6-Trihydroxybenzophenone + Coenzyme A; recombinant; pH 7, 35 °C; concentration(Benzoyl-CoA) 1.4e-07 to 2.1e-06 M, concentration(Malonyl-CoA) 5.6e-05 M, kcat/Km(Benzoyl-CoA) 1.018e+04 M^-1 s^-1, kcat 0.007167 s^-1, Km(Malonyl-CoA) 6.2e-06 M, Km(Benzoyl-CoA) 7e-07 M, concentration(unknown compound) 0.008 mg/ml
  - Malonyl-CoA + Benzoyl-CoA => CO2 + Coenzyme A + 2,4,6-Trihydroxybenzophenone; recombinant; pH 7, 35 °C; concentration(Benzoyl-CoA) 2.8e-07 to 4.2e-06 M, kcat/Km(Benzoyl-CoA) 1.099e+04 M^-1 s^-1, concentration(Malonyl-CoA) 5.6e-05 M, Km(Malonyl-CoA) 1e-05 M, concentration(unknown compound) 0.008 mg/ml, kcat 0.01483 s^-1, Km(Benzoyl-CoA) 1.4e-06 M
  - Benzoyl-CoA + Malonyl-CoA => 2,4,6-Trihydroxybenzophenone + Coenzyme A + CO2; recombinant; pH 7, 35 °C; kcat 0.017 s^-1, kcat/Km(Benzoyl-CoA) 1.062e+04 M^-1 s^-1, Km(Malonyl-CoA) 1.01e-05 M, concentration(Malonyl-CoA) 5.6e-05 M, concentration(Benzoyl-CoA) 3.2e-07 to 4.8e-06 M, concentration(unknown compound) 0.008 mg/ml, Km(Benzoyl-CoA) 1.6e-06 M